EC 3.4.22.54: calpain-3

Reaction catalysed:
- Broad endopeptidase activity
Other names: calcium-activated neutral proteinase 3; calpain L3; calpain p94; CANP 3; CAPN3; muscle-specific calcium-activated neutral protease 3
Comments:
- Activated by autoproteolytic cleavage of insertion sequence 1 (IS1), which allows substrates and inhibitors gain access to the active site.
- Substrates include the protein itself and connectin/titin.
- Belongs to peptidase family C2.
Class: Hydrolases (EC 3.-.-.-) > Acting on peptide bonds (peptidases) (EC 3.4.-.-) > Cysteine endopeptidases (EC 3.4.22.-)

Swiss-Prot proteins (8 in 8 organisms):
- Bos taurus (Bovine): CAPN3 (P51186)
- Gallus gallus (Chicken): CAPN3 (Q92177)
- Homo sapiens (Human): CAPN3 (P20807)
- Macaca fascicularis (Crab-eating macaque) (Cynomolgus monkey): CAPN3 (Q9GLG7)
- Mus musculus (Mouse): Capn3 (Q64691)
- Ovis aries (Sheep): CAPN3 (Q9TTH8)
- Rattus norvegicus (Rat): Capn3 (P16259)
- Sus scrofa (Pig): CAPN3 (P43368)
